# p-Menthan-3-ol
Organism: Homo sapiens

Receptors in cell-cell communication lists:
1. OPRK1 (Kappa-type opioid receptor): listed by MetaLinksDB; metabolite binding; score 800; metabolite activation
2. TRPA1 (Transient receptor potential cation channel subfamily A member 1): listed by MetaLinksDB; metabolite inhibition; score 994; metabolite activation
3. TRPM8 (Transient receptor potential cation channel subfamily M member 8): listed by MetaLinksDB; metabolite inhibition; score 997; metabolite activation
4. TRPV3 (Transient receptor potential cation channel subfamily V member 3): listed by MetaLinksDB; metabolite inhibition; score 973; metabolite activation